Tipropidil hydrochloride (USAN)
KEGG drug D06164

## Properties
* Formula: C20H35NO2S. HCl
* Exact mass: 389.2155
* Mol weight: 390.02

## Efficacy
* Vasodilator

## Cross-references
* CAS: 70895-39-5
* PubChem: 47207822
* LigandBox: D06164
